MNXR164537: reaction in the MetaNetX namespace

Reaction: 17-O-acetylnorajmaline + NADP(+) = H(+) + NADPH + (20alphaS)-19,20--dihydrovomilenine
Mass and charge balanced.
Compounds:
- 17-O-acetylnorajmaline (MNXM1371390; metacycM:17-O-ACETYLNORAJMALINE), C21H26N2O3, charge 0, SMILES CC[C@@H]1[C@@H](O)N2[C@H]3CC45C6=CC=CC=C6N[C@H]4[C@@H]2C[C@H]1C3[C@H]5OC(C)=O
- NADP(+) (MNXM5; chebi:58349), C21H25N7O17P3, charge -3, SMILES NC(=O)C1=CC=C[N+]([C@@H]2O[C@H](COP(=O)([O-])OP(=O)([O-])OC[C@H]3O[C@@H](N4C=NC5=C4N=CN=C5N)[C@H](OP(=O)([O-])[O-])[C@@H]3O)[C@@H](O)[C@H]2O)=C1
- H(+) (MNXM1; mnx:PROTON), H, charge 1, SMILES [H+]
- NADPH (MNXM738702; chebi:57783), C21H26N7O17P3, charge -4, SMILES NC(=O)C1=CN([C@@H]2O[C@H](COP(=O)([O-])OP(=O)([O-])OC[C@H]3O[C@@H](N4C=NC5=C4N=CN=C5N)[C@H](OP(=O)([O-])[O-])[C@@H]3O)[C@@H](O)[C@H]2O)C=CC1
- (20alphaS)-19,20--dihydrovomilenine (MNXM819161; metacycM:CPD-21573), C21H24N2O3, charge 0, SMILES CC[C@@H]1[C@@H](O)N2[C@H]3C[C@H]1C1[C@@H](OC(C)=O)C4(C[C@@H]12)C1=CC=CC=C1N=C34
EC numbers: 1.5.1

The same reaction in each source database:
- MetaCyc RXN-19994: 17-O-acetylnorajmaline + NADP+ <= (20alphaS)-19,20--dihydrovomilenine + NADPH + H+
